Organism: Mesorhizobium japonicum (strain LMG 29417 / CECT 9101 / MAFF 303099) (Mesorhizobium loti (strain MAFF 303099))

Sub-pathway: protein N(6)-(lipoyl)lysine from octanoyl-[acyl-carrier-protein]
Step 1 of 2: Octanoyltransferase, gene lipB (mlr1337), UniProt Q98KT0, EC 2.3.1.181
  octanoyl-[ACP] + L-lysyl-[protein] = N(6)-octanoyl-L-lysyl-[protein] + holo-[ACP] + H(+) [RHEA:17665]
  Location: Cytoplasm
  Function: Catalyzes the transfer of endogenously produced octanoic acid from octanoyl-acyl-carrier-protein onto the lipoyl domains of lipoate-dependent enzymes. Lipoyl-ACP can also act as a substrate although octanoyl-ACP is likely to be the physiological substrate.
  Evidence for the pathway: by sequence model
Step 2 of 2: Lipoyl synthase, gene lipA (mlr0392), UniProt Q98MY2, EC 2.8.1.8
  [[Fe-S] cluster scaffold protein carrying a second [4Fe-4S](2+) cluster] + N(6)-octanoyl-L-lysyl-[protein] + 2 oxidized [2Fe-2S]-[ferredoxin] + 2 S-adenosyl-L-methionine + 4 H(+) = [[Fe-S] cluster scaffold protein] + N(6)-[(R)-dihydrolipoyl]-L-lysyl-[protein] + 4 Fe(3+) + 2 hydrogen sulfide + 2 5'-deoxyadenosine + 2 L-methionine + 2 reduced [2Fe-2S]-[ferredoxin] [RHEA:16585]
  Cofactors: [4Fe-4S] cluster
  Location: Cytoplasm
  Function: Catalyzes the radical-mediated insertion of two sulfur atoms into the C-6 and C-8 positions of the octanoyl moiety bound to the lipoyl domains of lipoate-dependent enzymes, thereby converting the octanoylated domains into lipoylated derivatives.
  Evidence for the pathway: by sequence model

Pathway: protein lipoylation via endogenous pathway (protein modification) in Mesorhizobium japonicum (strain LMG 29417 / CECT 9101 / MAFF 303099) (Mesorhizobium loti (strain MAFF 303099)).
